Chalcones
Homo sapiens, Comparative Toxicogenomics Database, MeSH D047188

Chalcones analog results in increased expression of mRNA:
- BAX, CASP3, CASP8, CASP9, TP53 (PMID 32856275)

Chalcones analog results in decreased expression of protein:
- BCL2, BID (PMID 30576621)
- MT-CO1, VEGFA (PMID 32856275)

Chalcones analog results in increased cleavage of protein:
- CASP4, CASP6, CASP7, PARP1 (PMID 30576621)

Chalcones analog results in decreased expression of mRNA:
- BCL2, CDK4, MMP1 (PMID 32856275)

Chalcones analog results in increased expression of protein:
- BAX (PMID 30576621)

Chalcones results in decreased expression of protein:
- BCL2 (PMID 23562496)

Chalcones analog binds to protein:
- BIRC2 (PMID 32856275)

Chalcones results in decreased expression of mRNA:
- MMP9 (PMID 23562496)

Interactions in context:
- BCL2 protein inhibits the reaction [Chalcones analog results in increased expression of BAX protein] (PMID 30576621)
- BCL2 protein inhibits the reaction [Chalcones analog results in decreased expression of BID protein] (PMID 30576621)
- BCL2 protein inhibits the reaction [Chalcones analog results in increased cleavage of and results in increased activity of CASP3 protein] (PMID 30576621)
- BCL2 protein inhibits the reaction [Chalcones analog results in increased cleavage of and results in increased activity of CASP8 protein] (PMID 30576621)
- BCL2 protein inhibits the reaction [Chalcones analog results in increased cleavage of and results in increased activity of CASP9 protein] (PMID 30576621)
- BCL2 protein inhibits the reaction [Chalcones analog results in increased cleavage of CASP4 protein] (PMID 30576621)
- BCL2 protein inhibits the reaction [Chalcones analog results in increased cleavage of CASP6 protein] (PMID 30576621)
- BCL2 protein inhibits the reaction [Chalcones analog results in increased cleavage of CASP7 protein] (PMID 30576621)
- BCL2 protein inhibits the reaction [Chalcones analog results in increased cleavage of PARP1 protein] (PMID 30576621)
- Chalcones analog results in increased cleavage of and results in increased activity of CASP3 protein (PMID 30576621)
- Chalcones analog results in increased cleavage of and results in increased activity of CASP8 protein (PMID 30576621)
- Chalcones analog results in increased cleavage of and results in increased activity of CASP9 protein (PMID 30576621)
- Chalcones results in decreased expression of and results in decreased activity of MMP9 protein (PMID 23562496)

Effects on cell and tissue processes:
- BCL2 protein inhibits the reaction [Chalcones analog results in increased apoptotic chromosome condensation], in U937 Cells (PMID 30576621)
- Chalcones analog results in increased apoptotic chromosome condensation, in U937 Cells (PMID 30576621)
- Chalcones results in increased apoptotic process, in Brain, Cell Line, Tumor (PMID 27012433)
- Chalcones results in increased apoptotic process, in Brain, Tumor Cells, Cultured (PMID 27012433)
- Chalcones inhibits the reaction [bisphenol AF results in increased cell population proliferation], in Breast, Cell Line, Tumor (PMID 26435001)
- Chalcones inhibits the reaction [tert-Butylhydroperoxide results in decreased chemical homeostasis], in Serum (PMID 32289290)
- Chalcones inhibits the reaction [[tert-Butylhydroperoxide results in decreased chemical homeostasis] which results in decreased abundance of Antioxidants], in Serum (PMID 32289290)
- Chalcones inhibits the reaction [[tert-Butylhydroperoxide results in decreased chemical homeostasis] which results in decreased abundance of Sulfhydryl Compounds], in Serum (PMID 32289290)
- Chalcones inhibits the reaction [[tert-Butylhydroperoxide results in decreased chemical homeostasis] which results in increased abundance of Oxidants], in Serum (PMID 32289290)
- Chalcones results in increased chemical homeostasis, in Serum (PMID 32289290)
- [Chalcones results in increased chemical homeostasis] which results in decreased abundance of Oxidants, in Serum (PMID 32289290)
- [Chalcones results in increased chemical homeostasis] which results in increased abundance of Antioxidants, in Serum (PMID 32289290)
- Chalcones results in decreased glutathione transferase activity, in Erythrocytes (PMID 29473699)
- Chalcones analog results in increased negative regulation of cell population proliferation, in Leukocytes, Cell Line, Tumor (PMID 30576621)
- Chalcones analog results in increased negative regulation of cell population proliferation, in MCF-7 Cells (PMID 32856275)
- Chalcones analog results in increased negative regulation of cell population proliferation, in A549 Cells (PMID 32856275)
- Chalcones analog results in increased negative regulation of cell population proliferation, in Hep G2 Cells (PMID 32856275)
- Chalcones analog results in increased negative regulation of cell population proliferation, in HCT116 Cells (PMID 32856275)
- Chalcones analog results in increased negative regulation of G2/M transition of mitotic cell cycle, in A549 Cells (PMID 32856275)
- Chalcones results in increased negative regulation of mitotic cell cycle, in Brain, Tumor Cells, Cultured (PMID 27012433)
- acetyl-valyl-isoleucyl-aspartyl-aldehyde inhibits the reaction [Chalcones analog results in increased negative regulation of mitotic cell cycle DNA replication], in U937 Cells (PMID 30576621)
- BCL2 protein inhibits the reaction [Chalcones analog results in increased negative regulation of mitotic cell cycle DNA replication], in U937 Cells (PMID 30576621)
- CAT protein inhibits the reaction [Chalcones analog results in increased negative regulation of mitotic cell cycle DNA replication], in U937 Cells (PMID 30576621)
- Chalcones analog results in increased negative regulation of mitotic cell cycle DNA replication, in U937 Cells (PMID 30576621)
- P 34081 inhibits the reaction [Chalcones analog results in increased negative regulation of mitotic cell cycle DNA replication], in U937 Cells (PMID 30576621)
- SB 203580 inhibits the reaction [Chalcones analog results in increased negative regulation of mitotic cell cycle DNA replication], in U937 Cells (PMID 30576621)
- BCL2 protein inhibits the reaction [Chalcones analog results in increased positive regulation of apoptotic DNA fragmentation], in U937 Cells (PMID 30576621)
- Chalcones analog results in increased positive regulation of apoptotic DNA fragmentation, in U937 Cells (PMID 30576621)
- acetyl-valyl-isoleucyl-aspartyl-aldehyde inhibits the reaction [Chalcones analog results in increased positive regulation of apoptotic process], in U937 Cells (PMID 30576621)
- CAT protein inhibits the reaction [Chalcones analog results in increased positive regulation of apoptotic process], in U937 Cells (PMID 30576621)
- P 34081 inhibits the reaction [Chalcones analog results in increased positive regulation of apoptotic process], in U937 Cells (PMID 30576621)
- SB 203580 inhibits the reaction [Chalcones analog results in increased positive regulation of apoptotic process], in U937 Cells (PMID 30576621)
- Chalcones analog results in increased positive regulation of extrinsic apoptotic signaling pathway, in A549 Cells (PMID 32856275)
- Chalcones analog results in increased positive regulation of intrinsic apoptotic signaling pathway, in A549 Cells (PMID 32856275)
- Chalcones analog results in decreased positive regulation of mitochondrial membrane potential, in U937 Cells (PMID 30576621)
- Chalcones analog results in increased positive regulation of reactive oxygen species biosynthetic process, in U937 Cells (PMID 30576621)
- Chalcones analog results in increased positive regulation of release of cytochrome c from mitochondria, in U937 Cells (PMID 30576621)
- Chalcones analog results in decreased protein localization to mitochondrion, in U937 Cells (PMID 30576621)
- [Chalcones analog results in decreased protein localization to mitochondrion] which affects the localization of DIABLO protein, in U937 Cells (PMID 30576621)
- Chalcones results in increased reactive oxygen species biosynthetic process, in Brain, Tumor Cells, Cultured (PMID 27012433)
- Chalcones results in increased reactive oxygen species biosynthetic process, in Brain, Cell Line, Tumor (PMID 27012433)
